EC 2.4.1.242: NDP-glucose-starch glucosyltransferase (BRENDA) (part 1 of 3)
Reaction: NDP-glucose + [(1->4)-alpha-D-glucosyl]n = NDP + [(1->4)-alpha-D-glucosyl]n+1
Class: Transferases > Glycosyltransferases > Hexosyltransferases
Synonyms: GBSS, GBSS I, GBSS1, GBSS2, GBSS3, GBSSI, GBSSII, GBSSII-1, granule bound starch synthase, granule bound starch synthase I, granule-bound SSIIa protein, granule-bound starch synthase, granule-bound starch synthase 1, granule-bound starch synthase I, granule-bound starch synthase I gene, granule-bound starch synthase Ia, granule-bound starch synthase Ib, granule-bound starch synthase II, More, NDP-glucose-starch glucosyltransferase, NDPglucose-starch glucosyltransferase, SGP-1, SSII, SSIIa protein, starch synthase II, starch synthase IIa, starch-granule-bound starch synthase, UDPGlc: starch synthase, Waxy protein, Wx protein, Wx-7A, Wx-A1, Wx-B1, Wx-D1, Wx-D1 protein
BRENDA pathways: glycogen biosynthesis; glycogen metabolism
KEGG pathways: Biosynthesis of secondary metabolites; Starch and sucrose metabolism
MetaCyc pathways: glycogen biosynthesis I (from ADP-D-Glucose); starch biosynthesis

Protein in Triticum aestivum: cultivars Morikei CD-1479 and Chinese Spring, i.e. waxy wheat, 2 isozymes GBSSI, i.e. the waxy protein, and GBSSII [Nakamura 1998]; 2 accessions N7D/T7B and N7A/T7B, several genes in the polyploid genome, overview [Fujita 1996]; hexaploid lines [Yanagisawa 2001]; LOC543484 (Q9S7N5), waxy (Q9SXK3), waxy (Q9SXK4) (LOC543484 (Q9S7N5): gene Wx-7D; cv. Chinese Spring, nullisomic-tetrasomic lines, 3 waxy genes in the hexaploid wheat; waxy (Q9SXK3): gene Wx-4A; cv. Chinese Spring, 3 waxy genes in the hexaploid wheat; waxy (Q9SXK4): gene Wx-7A; cv. Chinese Spring, 3 waxy genes in the hexaploid wheat) [Murai 1999]; studied in [Kosar-Hashemi 2007, Giersch 2007, Yamamori 2009, Dai 2009a, Dai 2009b, Dai 2010, Shimbata 2011, Ahuja 2014]; cultivar Yangmai 9 and Xuzhou 26 [Zhao 2008]; WAXY (P27736) [Ahuja 2013, Ramachandran 2016]
Natural substrates and products in Triticum aestivum: ADP-glucose + (1,4-alpha-glucosyl)n -> ADP + (1,4-alpha-glucosyl)n+1 [Nakamura 1998]; isozyme GBSSII has an important function in amylose synthesis in the pericarp of seeds [Nakamura 1998]; NDP-glucose + [(1-4)-alpha-D-glucosyl]n -> NDP + [(1-4)-alpha-D-glucosyl]n+1 [Kosar-Hashemi 2007, Zhao 2008, Giersch 2007]
Substrates and products in Triticum aestivum: ADP-glucose + (1,4-alpha-glucosyl)n -> ADP + (1,4-alpha-glucosyl)n+1 (substrate for the granule-bound enzyme are starch granules) [Nakamura 1998]
Specific activity in Triticum aestivum: 0.00003 µmol/min/mg (endosperm) [Nakamura 1998]; 0.00032 µmol/min/mg (pericarp) [Nakamura 1998]
Function in Triticum aestivum: malfunction (waxy wheat, which accumulates amylose-free starch, is developed by the elimination of granule-bound starch synthase I (GBSSI),1 which is responsible for amylose synthesis in endosperm tissue. Starch of Wx wheat shows a modified gelatinization curve, with a lower gelatinization onset temperature, higher peak viscosity, and lower setback compared to wild-type wheat) [Shimbata 2011]; physiological function (granule-bound starch synthase I, GBSSI, which is responsible for amylose synthesis in endosperm tissue) [Shimbata 2011]; malfunction a null mutation of the Wx gene in each of the three genomes is associated with starch almost entirely consisting of the branched glucan polymer amylopectin (waxy starch), with corresponding changes in functionality [Ramachandran 2016]; metabolism the enzyme is involved in the synthesis of amylose [Ramachandran 2016]
Expression in Triticum aestivum: down-regulated (GBSS activities decline significantly at the late grain-filling stage under rainfed conditions) [Dai 2009a]; up-regulated (the GBSS activity in grains of two kernel types shows a similar pattern throughout the filling period, i.e. reaches the highest peak at 28 days after anthesis and then decreases rapidly) [Dai 2009b]; up-regulated (GBSS activity is highest 28 days after anthesis) [Dai 2010]
Localisation in Triticum aestivum: starch grain (starch granule) [Kosar-Hashemi 2007]; amyloplast [Ahuja 2013]; chloroplast [Ahuja 2013]
Source tissue in Triticum aestivum: endosperm (isozyme GBSSI) [Nakamura 1998]; tissue-specific expression of isozymes GBSSI and GBSSII in different organs [Nakamura 1998]; pericarp (isozyme GBSSII) [Nakamura 1998]; seed (immature) [Nakamura 1998]; endosperm [Kosar-Hashemi 2007, Shimbata 2011, Ahuja 2014]; seed [Dai 2009a, Dai 2009b, Dai 2010, Shimbata 2011]; kernel [Ahuja 2014]
Post-translational modification in Triticum aestivum: immature enzyme contains a transit peptide [Murai 1999]
Variants in Triticum aestivum: A258T (construction of a waxy mutant wheat by exchange of alanine to threonine, the mutant shows reduced isozyme GBSSI activity, but no reduction in amylose content) [Yanagisawa 2001]; waxy wheat, which accumulates amylose-free starch, is developed by the elimination of granule-bound starch synthase I (GBSSI),1 which is responsible for amylose synthesis in endosperm tissue [Shimbata 2011]
Subunits in Triticum aestivum: x * 59000, isozyme GBSSII, SDS-PAGE, x * 61000, isozyme GBSSI, SDS-PAGE [Nakamura 1998]; x * 60000, about, SDS-PAGE [Fujita 1996]; peptide mapping, protein sequencing [Yanagisawa 2001]; heterotrimer [Kosar-Hashemi 2007]
Molecular weight in Triticum aestivum: 59000 Da (x * 59000, isozyme GBSSII, SDS-PAGE, x * 61000, isozyme GBSSI, SDS-PAGE) [Nakamura 1998]; 61000 Da (x * 59000, isozyme GBSSII, SDS-PAGE, x * 61000, isozyme GBSSI, SDS-PAGE) [Nakamura 1998]; 60000 Da (x * 60000, about, SDS-PAGE) [Fujita 1996]; 309000 Da (three polypeptides of approximate molecular masses of 100, 104 and 105 kDa) [Kosar-Hashemi 2007]
pH optimum in Triticum aestivum: 8.3 (assay at) [Nakamura 1998]; 7.5 (GBSS enzyme assay) [Zhao 2008]
Temperature optimum in Triticum aestivum: 25 °C (assay at) [Nakamura 1998]; 30 °C (GBSS enzyme assay) [Zhao 2008]
Temperature range in Triticum aestivum: high temperatures enhance GBSS activity on 14 days after anthesis in Yagmai 9, but then reduces GBSS activity significantly after 14 days after anthesis, greater diurnal temperature differences enhances GBSS activity under optimum temperatures, but reduces activity slightly under high temperatures [Zhao 2008]; in Xuzhou 26, high temperature affects GBSS activity slightly on 14 days after anthesis, but reduces GBSS activity on both 21 and 28 days after anthesis, greater diurnal temperature differences enhances GBSS activity under optimum temperatures, but reduces activity slightly under high temperatures [Zhao 2008]
Cloning in Triticum aestivum: DNA and amino acid sequence determination and analysis, gene structure, genetic organization in the polyploid genome, phylogenetic analysis [Fujita 1996]; DNA and amino acid sequence determination and analysis, peptide mapping [Yanagisawa 2001]; identification of 3 waxy gene homologues in the hexaploid wheat located on chromosomes 7A, 4A, and 7D, DNA and amino acid sequence determination and analysis, gene structure, phylogenetic tree, overview [Murai 1999]
Purification in Triticum aestivum: partially from starch granules of mature seeds, solubilization and SDS-PAGE [Fujita 1996]; soluble and starch granule-bound proteins are extracted from developing endosperms [Kosar-Hashemi 2007]
Application in Triticum aestivum: analysis (based on a generated monoclonal antibody, a high throughput ELISA is developed that allows the quick idenification of wheat lines carrying the 7A allele of GBSS1 with minute amounts of sample) [Giersch 2007]; agriculture (in wheat grains at 330 days post anthesis, amylose concentration increases throughout grain development in non-waxy (7.2-30.5%) and partial waxy genotypes (6.0-26.8%) defective for granule-bound starch synthase I. Completely waxy genotypes show 7.0% amylose at 3 and 6 days post anthesis, which declines during development and reaches non-detectable quantities by 30 days post anthesis. Amylopectin structure has a higher content of short chains at 3 days post anthesis,which decreases continuously until 12 days post anthesis, after which there are only minor changes in amylopectin chain length distribution. Similarly, the average degree of polymerization increased from 3 days post anthesis (12.3) to 12 days post anthesis (15.0), and then does not differ significantly up to 30 days post anthesis(15.0), suggesting the formation of basic amylopectin architecture in wheat by 12 days post anthesis. Waxy isoproteins display differential effects on amylopectin structure formation) [Ahuja 2014]; agriculture (grain composition, amylose concentration, amylopectin unit-chain length distribution, and starch granule size distribution vary with the loss of functional granule-bound starch synthase GBSSI. Amylose concentration is more severely affected in genotypes with GBSSI missing from two genomes (double nulls) than from one genome (single nulls). Unit glucan chains (DP 6-8) of amylopectin are reduced with the complete loss of GBSSI as compared to wheat starch with a full complement of GBSSI. Alleles Wx-A and Wx-B have an additive effect toward short-chain phenotype of waxy amylopectin. Loss of Wx-D isoprotein alone significantly reduces the C-type starch granules. The absence of Wx-D in combination with Wx-A or Wx-B increases the B-type and C-type starch granules but decreases the volume of A-type starch granules. The rate of in vitro starch enzymatic hydrolysis is highest in completely waxy grain meal and purified starch) [Ahuja 2013]; food industry because waxy wheat starch has greater water absorbance and resistance to retrogradation than normal starch, its inclusion in flour blends has been suggested as a means of improving the texture and appearance of bakery products and noodles. The results indicate that wheat encoding functional homeologs of GBSS1 produces starch that has potential in the production of certain food items, such as Asian noodles [Ramachandran 2016]
Names used in Triticum aestivum: GBSSI [Nakamura 1998, Shimbata 2011]; GBSSII [Nakamura 1998]; granule-bound starch synthase I [Nakamura 1998, Yanagisawa 2001, Shimbata 2011]; granule-bound starch synthase II [Nakamura 1998]; granule-bound starch synthase [Fujita 1996, Murai 1999, Zhao 2008, Giersch 2007, Yamamori 2009, Dai 2009a, Dai 2009b, Dai 2010, Ramachandran 2016]; Waxy protein [Fujita 1996, Yamamori 2009, Ahuja 2014]; GBSS I [Yanagisawa 2001]; Wx-D1 protein [Yanagisawa 2001]; SGP-1 [Kosar-Hashemi 2007]; SSII [Kosar-Hashemi 2007]; starch synthase II [Kosar-Hashemi 2007]; GBSS [Zhao 2008, Yamamori 2009, Dai 2009a, Dai 2009b, Dai 2010]; GBSS1 (GBSS1 exists in three isoforms, Wx-4A, Wx-7A, Wx-7D) [Giersch 2007]; Wx-7A [Giersch 2007]; Wx protein [Yamamori 2009]; Wx-A1 (isoform) [Yamamori 2009]; Wx-B1 (isoform) [Yamamori 2009]; Wx-D1 (isoform) [Yamamori 2009]; GBSS1 [Ramachandran 2016]; Waxy [Ramachandran 2016]

Protein in Oryza sativa: B7EHV0 (Oryza sativa subsp. japonica) [Hanashiro 2008]; variety Haopi [Liu 2009]; cultivar Wanjing 9522 [Lue 2008]; studied in [Bao 2009, Krishnan 2013, Liu 2013]; B7EHV0 (var. japonica) [Momma 2012]; waxy in the wx locus; wild-type strain Nippobare and Ilpumbyeogene, and mutant lines Goami2 and ami-BEIIb, a transgenic line with down-regulated SBEIIb, waxy in the wx locus [Butardo 2012]; WAXY (P0C585) (WAXY (P0C585): 352 Vietnamese local rice cultivars, granule-bound starch synthase I gene or Waxy gene) [Hoai 2014]
Natural substrates and products in Oryza sativa: NDP-glucose + [(1-4)-alpha-D-glucosyl]n -> NDP + [(1-4)-alpha-D-glucosyl]n+1 [Hanashiro 2008]
Substrates and products in Oryza sativa: ADP-glucose + amylopectin -> ADP + ? [Liu 2009]; ADP-glucose + (1,4-alpha-D-glucosyl)n -> ADP + (1,4-alpha-D-glucosyl)n+1 [Liu 2013]
KM in Oryza sativa: 0.027 mM for ADP-glucose (enzyme oligomer, pH not specified in the publication, temperature not specified in the publication) [Liu 2013]; 0.03 mM for ADP-glucose (enzyme monomer, pH not specified in the publication, temperature not specified in the publication) [Liu 2013]
Function in Oryza sativa: physiological function (GBSS is responsible for the biosynthesis of the amylose) [Lue 2008]; three-dimensional structures of free and ADP-glucose bound catalytic domain, overview [Momma 2012]; physiological function (the waxy protein GBSSI, encoded by the wx locus, is an enzyme essential for amylose synthesis) [Momma 2012]; differences in the debranched starch molecular size distribution between Ilpumbyeo and Goami 2 are similar between Nipponbare and ami-BEIIb, a transgenic line with downregulated SBEIIb [Butardo 2012]; differences in the debranched starch molecular size distribution between indica variety IR36 and its SBEIIb mutant, IR36ae, which has more amylose chains than IR36 due to more active GBSSI [Butardo 2012]; the very low and low apparent amylose content levels are tightly associated with a G to T in the first intron whereas intermediate and high amylose is associated with a T genotype at SNP in exon 10. The correlation between the combination of T genotype at SNP in the first intron, C in exon 6, or C in exon 10 is predominant among low amylose rice varieties, existence of Wxop allele in Vietnamese rice germplasm. The low amylose properties of Vietnamese local rice germplasm are attributable to spontaneous mutations at exons, and not at the splicing donor site [Hoai 2014]; physiological function (GBSS1 can form oligomers in rice endosperm, and oligomerized OsGBSS1 exhibits much higher specific enzymatic activity than the monomer. A monomer-oligomer transition equilibrium occurs in the endosperm during development. Redox potential is a key factor affecting the oligomer percentage as well as the enzymatic activity. Adenosine diphosphate glucose, the direct donor of glucose, also impacts GBSS1 oligomerization in a concentration-dependent manner. GBSS1 oligomerization is influenced by phosphorylation status, which is strongly enhanced by mitogen-activated protein kinase MAPK and ATP treatment and is sharply weakened by protein phosphatase treatment) [Liu 2013]
Expression in Oryza sativa: up-regulated (maximal expression of granule-bound starch synthase occurs in mid-stage of endosperm development, GBSS activity of Wanjing 9522 grains increases after anthesis and reaches ist maximal activity at day 18 and keeps this high level for about 6 days, and then decreases steadily) [Lue 2008]; down-regulated (the starch associated SSIIa protein content is negatively correlated with the fraction of chains with DP6-11 and short chain ratio) [Bao 2009]; up-regulated (the starch associated SSIIa protein content is positively correlated with gelatinization temperature and level of amylopectin chains with degree of polymerization 12-24) [Bao 2009]; analysis of 352 Vietnamese rice cultivars reveals a wide range of variation in apparent amylose content and the expression level of granule-bound starch synthase I. Alleles can be classified into seven groups that reflect differences in apparent amylose content. The very low and low apparent amylose content levels are tightly associated with a G to T in the first intron whereas intermediate and high amylose is associated with a T genotype at a single-nucleotide polymorphism in exon 10. The correlation between the combination of T genotype at single-nucleotide polymorphism in the first intron, C in exon 6, or C in exon 10 is predominant among low amylose rice varieties. The low amylose properties of Vietnamese local rice germplasm are attributable to spontaneous mutations at exons, and not at the splicing donor site [Hoai 2014]
Localisation in Oryza sativa: starch grain (starch granule) [Hanashiro 2008]
Source tissue in Oryza sativa: endosperm [Liu 2009, Lue 2008, Liu 2013]; seed [Liu 2009, Bao 2009]; seed (starch granules) [Butardo 2012]
Post-translational modification in Oryza sativa: phosphoprotein (phosphorylation status is strongly enhanced by mitogen-activated protein kinase MAPK and ATP treatment and is sharply weakened by protein phosphatase treatment) [Liu 2013]
Variants in Oryza sativa: D165G (the mutation has no detectable effect on GBSSI activity in vitro, however, it notably reduces the binding of GBSSI to starch granules, resulting in a reduction of amylose content in rice seeds) [Liu 2009]
Subunits in Oryza sativa: x * 59000, recombinant His-tagged catalytic domain comprising residues Met83-Pro609, SDS-PAGE [Momma 2012]; monomer (and oligomer, gel filtration and SDS-PAGE) [Liu 2013]; oligomer (and monomer, gel filtration and SDS-PAGE) [Liu 2013]
Molecular weight in Oryza sativa: 60000 Da (about 60000 Da, SDS-PAGE) [Liu 2009]; 59000 Da (x * 59000, recombinant His-tagged catalytic domain comprising residues Met83-Pro609, SDS-PAGE) [Momma 2012]
Crystal structure in Oryza sativa: recombinant His-tagged GBSSI catalytic domain, residues Met83-Pro609, free or in complex with ADP-glucose, sitting drop vapour diffusion method, mixing of 0.0003 ml of 6 mg/ml protein in 20 mM Tris, pH 8.0, and 0.2 M NaCl, with 0.0003 m of reservoir solution, containing 1.5 M lithium sulfate and 0.1 M HEPES-sodium, pH 7.5, and equilibration against 0.05 ml of reservoir solution, 20°C, 4 weeks, X-ray diffraction structure determination and analysis at 2.7-3.0 A resolution [Momma 2012]
Cloning in Oryza sativa: expressed in Escherichia coli BL21(DE3) cells [Liu 2009]; overexpression of the His-tagged GBSSI catalytic domain, residues Met83-Pro609, in Escherichia coli strain BL21 [Momma 2012]; GBSSI genotyping in Goami 2 mutant line, Goami 2 and the wild-type Ilpumbyeo both carry the Wx allele of the Waxy gene [Butardo 2012]; GBSSI genotyping in wild-type and mutant lines [Butardo 2012]; granule-bound starch synthase I gene or Waxy gene, alleles can be classified into seven groups that reflect differences in apparent amylose content, DNA and amino acid sequence determination and analysis, expression analysis [Hoai 2014]; expression in Escherichia coli [Liu 2013]
Purification in Oryza sativa: recombinant His-tagged GBSSI catalytic domain, residues Met83-Pro609, from Escherichia coli strain BL21 by nickel affinity chromatography and gel filtration [Momma 2012]
Application in Oryza sativa: agriculture (analysis of 352 Vietnamese rice cultivars reveals a wide range of variation in apparent amylose content and the expression level of granule-bound starch synthase I. Alleles can be classified into seven groups that reflect differences in apparent amylose content. The very low and low apparent amylose content levels are tightly associated with a G to T in the first intron whereas intermediate and high amylose is associated with a T genotype at a single-nucleotide polymorphism in exon 10. The correlation between the combination of T genotype at single-nucleotide polymorphism in the first intron, C in exon 6, or C in exon 10 is predominant among low amylose rice varieties. The low amylose properties of Vietnamese local rice germplasm are attributable to spontaneous mutations at exons, and not at the splicing donor site) [Hoai 2014]; nutrition (serum from patients allergic to maize shows IgE binding to a 56 kDa protein present in both maize and rice, that is abundant in the rice endosperm. The protein is identical with granule-bound starch synthase, a product of the Waxy gene. In a Waxy mutant of rice, the IgE-binding protein is absent. Waxy mutants of rice may be a potential source of hypoallergenic diet for patients sensitized to the 56 kDa rice allergen) [Krishnan 2013]
Names used in Oryza sativa: GBSSI [Hanashiro 2008, Liu 2009, Momma 2012, Butardo 2012, Hoai 2014]; granule-bound starch synthase I [Hanashiro 2008, Liu 2009, Butardo 2012, Hoai 2014]; NDP-glucose-starch glucosyltransferase [Hanashiro 2008]; Waxy protein [Liu 2009, Momma 2012]; Wx protein [Liu 2009]; GBSS [Lue 2008]; granule-bound starch synthase [Lue 2008]; granule-bound SSIIa protein [Bao 2009]; SSIIa protein [Bao 2009]; starch synthase IIa [Bao 2009]; granule bound starch synthase I [Momma 2012]

Protein in Pisum sativum: 2 isozymes GBSSI and GBSSII in wild-type plants, isozyme GBSSI in rug5 mutant, and isozyme GBSSII in lam mutant [Denyer 1999]; gene SSII at the rug5 locus [Craig 1998]; round-seeded var. Alaska, 2 isozymes [Sivak 1993]; studied in [Smith 1990]
Natural substrates and products in Pisum sativum: ADP-glucose + (1,4-alpha-glucosyl)n -> ADP + (1,4-alpha-glucosyl)n+1 [Denyer 1999]; isozyme GBSSI synthesizes the amylose component of starch, while isozyme GBSSII does not, due to kinetic differences [Denyer 1999]; the enzyme plays an important role in the synthesis of B2 and B3 chains of amylopectin in pea [Craig 1998]; ADP-glucose + (1,4-alpha-glucosyl)n -> ADP + (1,4-alpha-glucosyl)n+1 (the Waxy protein and the granule-bound starch synthase are identical) [Sivak 1993]; ADP-glucose + (1,4-alpha-glucosyl)n -> ADP + (1,4-alpha-glucosyl)n+1 (the waxy protein and the granule-bound starch synthase are not identical) [Smith 1990]
Substrates and products in Pisum sativum: isozyme GBSSI in isolated starch granules elongates malto-oligosaccharides progressively, adding more than one glucose molecule for each enzyme-glucan encounter, isozyme GBSSII also elongates malto-oligosaccharides but with lower affinity and not progressively [Denyer 1999]; ADP-glucose + (1,4-alpha-glucosyl)n -> ADP + (1,4-alpha-glucosyl)n+1 [Sivak 1993, Smith 1990]; most effective primer of the reaction is amylopectin, 16% activity with glycogen compared to amylopectin [Smith 1990]; UDP-glucose + (1,4-alpha-glucosyl)n -> UDP + (1,4-alpha-glucosyl)n+1 (10% of the activity with ADP-glucose) [Smith 1990]
Activators (+) in Pisum sativum: citrate (stimulates the enzyme activity in presence of a primer) [Smith 1990]
Inhibitors (-) in Pisum sativum: inhibition of activity by a specific antibody [Smith 1990]
KM in Pisum sativum: kinetics of isozymes [Denyer 1999]
Specific activity in Pisum sativum: starch synthase and malto-oligosaccharide elongation activities of isozymes, overview [Denyer 1999]; enzyme activity in wild-type and rug-a mutant developing embryos, overview [Craig 1998]; 10 µmol/min/mg (partially purified isozyme I) [Sivak 1993]
Source tissue in Pisum sativum: embryo [Craig 1998]; embryo (developing) [Sivak 1993, Smith 1990]; seed (starch granule) [Sivak 1993, Smith 1990]
Variants in Pisum sativum: identification of 3 mutations, mutation rug-a introduces a stop codon in the gene SSII of the rug5 locus encoding starch synthase II, which causes a dramatic loss of enzyme activity and profoundly alters amylopectin structure in pea embryos, overview [Craig 1998]
Subunits in Pisum sativum: monomer (1 * 60000, SDS-PAGE) [Sivak 1993]; x * 77000, SDS-PAGE [Smith 1990]; minor bands of 57 kDa and 92 kDa are recognized by the specific antibody [Smith 1990]
Molecular weight in Pisum sativum: 58000-60000 Da (sucrose density gradient centrifugation) [Sivak 1993]; 60000 Da (1 * 60000, SDS-PAGE) [Sivak 1993]; 77000 Da (x * 77000, SDS-PAGE) [Smith 1990]
pH optimum in Pisum sativum: 8.5 (assay at) [Denyer 1999]; 8.4 (assay at) [Sivak 1993]; 8.6 (assay at) [Smith 1990]
Temperature optimum in Pisum sativum: 25 °C (assay at) [Denyer 1999, Smith 1990]; 30 °C (assay at) [Sivak 1993]
Purification in Pisum sativum: partially from lyophilized starch extracted from developing embryos, by anion exchange chromatography [Sivak 1993]; partially from dried starch granules isolated from developing embryos, solubilization with alpha-amylase, and anion chromatography [Smith 1990]
Names used in Pisum sativum: GBSSI [Denyer 1999, Sivak 1993]; granule-bound starch synthase I [Denyer 1999]; SSII [Craig 1998]; starch synthase II [Craig 1998]; granule-bound starch synthase [Sivak 1993]; Waxy protein [Sivak 1993]; starch-granule-bound starch synthase [Smith 1990]

References:
[Nakamura 1998] Nakamura, T.; Vrinten, P.; Hayakawa, K.; Ikeda, J. Characterization of a granule-bound starch synthase isoform found in the pericarp of wheat (1998), Plant Physiol., 118, 451-459.
[Denyer 1999] Denyer, K.; Waite, D.; Motawia, S.; Moller, B.L.; Smith, A.M. Granule-bound starch synthase I in isolated starch granules elongates malto-oligosaccharides processively (1999), Biochem. J., 340, 183-191.
[Fujita 1996] Fujita, N.; Wadano, A.; Kozaki, S.; Takaoka, K.; Okabe, S.; Taira, T. Comparison of the primary structure of waxy proteins (granule-bound starch synthase) between polyploid wheats and related diploid species (1996), Biochem. Genet., 34, 403-413.
[Yanagisawa 2001] Yanagisawa, T.; Kiribuchi-Otobe, C.; Yoshida, H. An alanine to threonine change in the Wx-D1 protein reduces GBSS I activity in waxy mutant wheat (2001), Euphytica, 121, 209-214.
[Murai 1999] Murai, J.; Taira, T.; Ohta, D. Isolation and characterization of the three Waxy genes encoding the granule-bound starch synthase in hexaploid wheat (1999), Gene, 234, 71-79.
[Craig 1998] Craig, J.; Lloyd, J.R.; Tomlinson, K.; Barber, L.; Edwards, A.; Wang, T.L.; Martin, C.; Hedley, C.L.; Smith, A.M. Mutations in the gene encoding starch synthase II profoundly alter amylopectin structure in pea embryos (1998), Plant Cell, 10, 413-426.
[Sivak 1993] Sivak, M.N.; Wagner, M.; Preiss, J. Biochemical evidence for the role of the waxy protein from pea (Pisum sativum L.) as a granule-bound starch synthase (1993), Plant Physiol., 103, 1355-1359.
[Smith 1990] Smith, A.M. Evidence that the waxy protein of pea (Pisum sativum L.) is not the major starch-granule-bound starch synthase (1990), Planta, 182, 599-604.
[Hanashiro 2008] Hanashiro, I.; Itoh, K.; Kuratomi, Y.; Yamazaki, M.; Igarashi, T.; Matsugasako, J.; Takeda, Y. Granule-bound starch synthase I is responsible for biosynthesis of extra-long unit chains of amylopectin in rice (2008), Plant Cell Physiol., 49, 925-933.
[Kosar-Hashemi 2007] Kosar-Hashemi, B.; Li, Z.; Larroque, O.; Regina, A.; Yamamori, M.; Morell, M.K.; Rahman, S. Multiple effects of the starch synthase II mutation in developing wheat endosperm (2007), Funct. Plant Biol., 34, 431-438.
[Zhao 2008] Zhao, H.; Dai, T.; Jiang, D.; Cao, W. Effects of high temperature on key enzymes involved in starch and protein formation in grains of two wheat cultivars (2008), J. Agron. Crop Sci., 194, 47-54.
[Giersch 2007] Giersch, T.M.; Wu, M.; Duncan, L.; Zhao, X.; Chin, J. Detection of mutations in the 7A allele of wheat (Triticum aestivum) granule-bound starch synthase (Wx-7A) with a monoclonal antibody produced by targeted peptide immunisation (2007), J. Cereal Sci., 45, 162-171.
[Yamamori 2009] Yamamori, M. Amylose content and starch properties generated by five variant Wx alleles for granule-bound starch synthase in common wheat (Triticum aestivum L.) (2009), Euphytica, 165, 607-614.
[Dai 2009a] Dai, Z.; Yin, Y.; Wang, Z. Activities of key enzymes involved in starch synthesis in grains of wheat under different irrigation patterns (2009), J. Agric. Sci., 147, 437-444.
[Dai 2009b] Dai, Z. Activities of enzymes involved in starch synthesis in grains of large and small kernel type wheat (Triticum aestivum L.) (2009), J. Food Agric. Environ., 7, 493-495.
[Liu 2009] Liu, L.; Ma, X.; Liu, S.; Zhu, C.; Jiang, L.; Wang, Y.; Shen, Y.; Ren, Y.; Dong, H.; Chen, L.; Liu, X.; Zhao, Z.; Zhai, H.; Wan, J. Identification and characterization of a novel Waxy allele from a Yunnan rice landrace (2009), Plant Mol. Biol., 71, 609-626.
[Dai 2010] Dai, Z. Activities of enzymes involved in starch synthesis in wheat grains differing in starch content (2010), Russ. J. Plant Physiol., 57, 74-78.
[Lue 2008] Lue, B.; Guo, Z.; Liang, J. Effects of the activities of key enzymes involved in starch biosynthesis on the fine structure of amylopectin in developing rice (Oryza sativa L.) endosperms (2008), Sci. China C Life Sci., 51, 863-871.
[Bao 2009] Bao, J.; Xiao, P.; Hiratsuka, M.; Sun, M.; Umemoto, T. Granule-bound SSIIa protein content and its relationship with amylopectin structure and gelatinization temperature of rice starch (2009), Starch Staerke, 61, 431-437.
[Momma 2012] Momma, M.; Fujimoto, Z. Interdomain disulfide bridge in the rice granule bound starch synthase I catalytic domain as elucidated by X-ray structure analysis (2012), Biosci. Biotechnol. Biochem., 76, 1591-1595.
[Shimbata 2011] Shimbata, T.; Inokuma, T.; Sunohara, A.; Vrinten, P.; Saito, M.; Takiya, T.; Nakamura, T. High levels of sugars and fructan in mature seed of sweet wheat lacking GBSSI and SSIIa enzymes (2011), J. Agric. Food Chem., 59, 4794-4800.
[Butardo 2012] Butardo, V.M.; Daygon, V.D.; Colgrave, M.L.; Campbell, P.M.; Resurreccion, A.; Cuevas, R.P.; Jobling, S.A.; Tetlow, I.; Rahman, S.; Morell, M.; Fitzgerald, M. Biomolecular analyses of starch and starch granule proteins in the high-amylose rice mutant Goami 2 (2012), J. Agric. Food Chem., 60, 11576-11585.
[Hoai 2014] Hoai, T.T.; Matsusaka, H.; Toyosawa, Y.; Suu, T.D.; Satoh, H.; Kumamaru, T. Influence of single-nucleotide polymorphisms in the gene encoding granule-bound starch synthase I on amylose content in Vietnamese rice cultivars (2014), Breed. Sci., 64, 142-148.
[Ahuja 2014] Ahuja, G.; Jaiswal, S.; Hucl, P.; Chibbar, R.N. Wheat genome specific granule-bound starch synthase I differentially influence grain starch synthesis (2014), Carbohydr. Polym., 114, 87-94.
[Ahuja 2013] Ahuja, G.; Jaiswal, S.; Hucl, P.; Chibbar, R.N. Genome-specific granule-bound starch synthase I (GBSSI) influences starch biochemical and functional characteristics in near-isogenic wheat (Triticum aestivum L.) lines (2013), J. Agric. Food Chem., 61, 12129-12138.
[Krishnan 2013] Krishnan, H.B.; Chen, M.H. Identification of an abundant 56 kDa protein implicated in food allergy as granule-bound starch synthase (2013), J. Agric. Food Chem., 61, 5404-5409.
[Liu 2013] Liu, D.R.; Huang, W.X.; Cai, X.L. Oligomerization of rice granule-bound starch synthase 1 modulates its activity regulation (2013), Plant Sci., 210, 141-150.
[Ramachandran 2016] Ramachandran, A.; Hucl, P.; Briggs, C. Functional characteristics of bread wheat (Triticum aestivum L.) near-isogenic lines differing at the Waxy (Wx) locus (2016), Cereal Chem., 93, 77-85 .